# phosphonate dehydrogenase
EC 1.20.1.1
Class: Oxidoreductases > Acting on phosphorus or arsenic in donors > With NAD+ or NADP+ as acceptor
Systematic name: phosphonate:NAD+ oxidoreductase
Also called: NAD:phosphite oxidoreductase; phosphite dehydrogenase

## Reaction
  phosphonate + NAD+ + H2O = phosphate + NADH + H+

## Reactions in KEGG
  Phosphonic acid + NAD+ + H2O <=> Orthophosphate + NADH + H+ (R05746)

## Substrates
  phosphonate; NAD+; H2O

## Products
  phosphate; NADH; H+

## Comment
  NADP+ is a poor substitute for NAD+ in the enzyme from Pseudomonas stutzeri WM88.

## Orthologs
  phosphonate dehydrogenase (ptxD, K18916)

## History
  EC 1.20.1.1 created 2001

## References
  Costas AM et al. Purification and characterization of a novel phosphorus-oxidizing enzyme from Pseudomonas stutzeri WM88. J Biol Chem 276:17429-36 (2001) PMID:11278981
  Vrtis JM et al. Phosphite dehydrogenase: an unusual phosphoryl transfer reaction. J Am Chem Soc 123:2672-3 (2001) PMID:11456941
